A compound

[Properties]
  Formula: C12H9ClF3N3O
  Exact mass: 303.0386
  Mol weight: 303.6676

[Classification]
  Pesticides > Pesticides > Herbicides > Others

This compound is Norflurazon.
KEGG compound C18874

[Cross-references]
  CAS: 27314-13-2
  PubChem: 124489546
  ChEBI: 50842
  PDB-CCD: NRF[PDBj]
